SHC1: innate immunity interactions
Curated in InnateDB. Organism: Homo sapiens.

- MS4A2 physically associates with SHC1 (physical association). pull down, basophilic leukemia cell, PMID 8910399